RAB11B
Organism: Homo sapiens
Identifier: Q15907
Protein name: Ras-related protein Rab-11B

Regulation collected from pathway and interaction resources:
- AR (Androgen receptor) regulates transcription of RAB11B [HTRIdb; PMID 20610535]
- Binding partners, no direction known: MYO5B [HINT, HPRD, HuRI, SPIKE; PMID 11408590, 17507647, 16713569]; OPTN [HPRD, Lit-BM-17; PMID 11495908, 24056041]; RAB11FIP1 [HINT, Lit-BM-17, Wang; PMID 11495908, 33961781, 35271311, 26186194]; RAB11FIP2 [HINT, HPRD, HuRI, IntAct, Lit-BM-17, Wang; PMID 11495908, 33961781, 35271311, 32296183, 26186194]; RAB11FIP3 [HPRD, Wang; PMID 11481332]; RAB11FIP5 [HINT, HPRD, Lit-BM-17, Wang; PMID 11495908, 33961781, 26186194]; SH3BP5L [HINT, HuRI, IntAct; PMID 33961781, 32296183]; SREBF2 [HPRD, SPIKE; PMID 16169070, 17145710]

Intercellular roles and location: intracellular